Fatty acid biosynthesis in Rickettsia bellii (strain OSU 85-389)

Class: Lipid metabolism

Member: Acyl carrier protein, gene acpP (A1I_07355), UniProt A8GY19
  Location: Cytoplasm
  Function: Carrier of the growing fatty acid chain in fatty acid biosynthesis.
  Evidence for the pathway: by sequence model
Member: Beta-ketoacyl-[acyl-carrier-protein] synthase III, gene fabH (A1I_07280), UniProt A8GY06, EC 2.3.1.180
  malonyl-[ACP] + acetyl-CoA + H(+) = 3-oxobutanoyl-[ACP] + CO2 + CoA [RHEA:12080]
  Location: Cytoplasm
  Function: Catalyzes the condensation reaction of fatty acid synthesis by the addition to an acyl acceptor of two carbons from malonyl-ACP. Catalyzes the first condensation reaction which initiates fatty acid synthesis and may therefore play a role in governing the total rate of fatty acid production. Possesses both acetoacetyl-ACP synthase and acetyl transacylase activities. Its substrate specificity determines the biosynthesis of branched-chain and/or straight-chain of fatty acids.
  Evidence for the pathway: by sequence model
